Therapeutic Efficacies of Berberine against Neurological Disorders: An Update of Pharmacological Effects and Mechanisms
Therapeutic Efficacies of Berberine against Neurological Disorders: An Update of Pharmacological Effects and Mechanisms. Jia-Wen Shou, et al. Cells. 2022 Mar;11(5):796. PMC8909195, F1

Metabolic pathway of BBR.
